MNXR118538: quinoline 2-oxidoreductase

Reaction: 6-hydroxyquinolin-2(1H)-one + a reduced two electron carrier = quinolin-6-ol + Acceptor + H2O
Not balanced or not checked.
Compounds:
- 6-hydroxyquinolin-2(1H)-one (MNXM1100428; chebi:48996), C9H7NO2, charge 0, SMILES O=C1C=CC2=CC(O)=CC=C2N1
- a reduced two electron carrier (MNXM36; metacycM:Donor-H2), H4*, charge 0, SMILES [H][*]([H])([H])[H]
- quinolin-6-ol (MNXM7729; chebi:48994), C9H7NO, charge 0, SMILES OC1=CC=C2N=CC=CC2=C1
- Acceptor (MNXM8975; keggC:C00028)
- H2O (WATER; mnx:WATER), H2O, charge 0, SMILES [H]O[H]
EC numbers: 1.3.99.17 (quinoline 2-oxidoreductase)

The same reaction in each source database:
- MetaCyc RXN-14152: quinolin-6-ol + an oxidized electron carrier + H2O = 6-hydroxyquinolin-2(1H)-one + a reduced two electron carrier
- ModelSEED rxn42358: H2O + Acceptor + quinolin-6-ol = Donor-H2 + 6-hydroxyquinolin-2(1H)-one
